Organism: Arabidopsis thaliana
Source: PlantGSEA

Genes (55):
- APK (APS kinase)
- MS2 (methionine synthase 2)
- APS1 (ATP sulfurylase 1)
- ST4B (sulfotransferase 4B)
- ESP
- SUR1 (Tyrosine transaminase family protein)
- OASA1 (O-acetylserine (thiol) lyase (OAS-TL) isoform A1)
- SERAT3;2 (serine acetyltransferase 3;2)
- AT1G55880 (Pyridoxal-5'-phosphate-dependent enzyme family protein)
- APK4 (adenosine-5'-phosphosulfate (APS) kinase 4)
- AT4G26280 (P-loop containing nucleoside triphosphate hydrolases superfamily protein)
- APR2 (5'adenylylphosphosulfate reductase 2)
- OASC (O-acetylserine (thiol) lyase isoform C)
- SOT17 (sulfotransferase 17)
- UGT74B1 (UDP-glucosyl transferase 74B1)
- CS26 (cysteine synthase 26)
- AT2G27570 (P-loop containing nucleoside triphosphate hydrolases superfamily protein)
- CYP79B2 (cytochrome P450, family 79, subfamily B, polypeptide 2)
- APS4 (Pseudouridine synthase/archaeosine transglycosylase-like family protein)
- AT5G43690 (P-loop containing nucleoside triphosphate hydrolases superfamily protein)
- APR3 (APS reductase 3)
- CYP83A1 (cytochrome P450, family 83, subfamily A, polypeptide 1)
- DES1 (L-cysteine desulfhydrase 1)
- APR1 (APS reductase 1)
- GSH2 (glutathione synthetase 2)
- APK3 (adenosine-5'-phosphosulfate (APS) kinase 3)
- CYP79B3 (cytochrome P450, family 79, subfamily B, polypeptide 3)
- IMS2 (2-isopropylmalate synthase 2)
- SOT12 (sulfotransferase 12)
- MAM1 (methylthioalkylmalate synthase 1)
- SOT16 (sulfotransferase 16)
- APS3 (Pseudouridine synthase/archaeosine transglycosylase-like family protein)
- MTO1 (Pyridoxal phosphate (PLP)-dependent transferases superfamily protein)
- CYP83B1 (cytochrome P450, family 83, subfamily B, polypeptide 1)
- CYP79F1 (cytochrome p450 79f1)
- ST2A (sulfotransferase 2A)
- CYP79F2 (cytochrome P450, family 79, subfamily F, polypeptide 2)
- SIR (sulfite reductase)
- GSH1 (glutamate-cysteine ligase)
- SERAT1;1 (serine acetyltransferase 1;1)
- AT2G03750 (P-loop containing nucleoside triphosphate hydrolases superfamily protein)
- MS3 (methionine synthase 3)
- CBL (cystathionine beta-lyase)
- SOT18 (desulfo-glucosinolate sulfotransferase 18)
- AOP1 (2-oxoglutarate (2OG) and Fe(II)-dependent oxygenase superfamily protein)
- AT2G03770 (P-loop containing nucleoside triphosphate hydrolases superfamily protein)
- AOP3 (2-oxoglutarate-dependent dioxygenase)
- OASB (O-acetylserine (thiol) lyase B)
- AT1G33320 (Pyridoxal phosphate (PLP)-dependent transferases superfamily protein)
- CYP79A2 (phenylalanine N-monooxygenase-like protein)
- SERAT2;2 (serine acetyltransferase 2;2)
- AT3G45070 (P-loop containing nucleoside triphosphate hydrolases superfamily protein)
- AKN2 (APS-kinase 2)
- SOT7 (sulfotransferase 7)
- TGG2 (glucoside glucohydrolase 2)

Gene set: KEMPEMA_PR_UP
Up-expression levels of glucosinolate-metabolism and primary sulfur-metabolism genes in response to PR (Table 3 PubmedID:17189325)
Collection: Literature
